Organism: Homo sapiens
Source: CollecTRI2
Regulator class: candidate transcription cofactor
Content: signed links from curated resources and from text mining of abstracts (ExTRI2); counts in brackets are statements of an increase or a decrease

Activated targets (7):
- NOTCH1 (notch receptor 1): ExTRI2 (3 up, 0 down); PMID 10763810, 33251223
- GH1 (growth hormone 1): ExTRI2 (2 up, 0 down); PMID 32994169
- GHRH (growth hormone releasing hormone): ExTRI2; PMID 32994169
- IGF1 (insulin like growth factor 1): ExTRI2; PMID 32994169
- MMP13 (matrix metallopeptidase 13): ExTRI2; PMID 32453232
- VIM (vimentin): ExTRI2; PMID 30888215
- BCL2 (BCL2 apoptosis regulator): ExTRI2; PMID 37393343

Repressed targets (5):
- ACTA1 (actin alpha 1, skeletal muscle): ExTRI2; PMID 31329335
- ADAMTS4 (ADAM metallopeptidase with thrombospondin type 1 motif 4): ExTRI2; PMID 32453232
- CDH1 (cadherin 1): ExTRI2 (0 up, 2 down); PMID 30888215, 31329335
- CDKN1A (cyclin dependent kinase inhibitor 1A): ExTRI2; PMID 30551478
- IL32 (interleukin 32): ExTRI2; PMID 36756714

Targets with no sign in the literature, given a positive sign by the database's default rules (4):
- BECN1 (beclin 1): ExTRI2; PMID 34209408
- CSPG5 (chondroitin sulfate proteoglycan 5): ExTRI2; PMID 23791194
- LHX1 (LIM homeobox 1): ExTRI2; PMID 37942009
- RBBP4 (RB binding protein 4, chromatin remodeling factor): ExTRI2; PMID 25601084

Regulator: PHF6 (PHD finger protein 6)
